Pathway figure: Classical MK biosynthetic pathway in S
Paper: The Role of Amino Acid Substitution in HepT Toward Menaquinone Isoprenoid Chain Length Definition and Lysocin E Sensitivity in Staphylococcus aureus. Suresh Panthee, et al. Front Microbiol. 2020;11:2076. PMC7479192, FIGURE 3
Possible Homo sapiens genes, matched automatically to the figure's text: PPL, MEN1, ENAH, DMPK

Caption: The classical MK biosynthetic pathway in S. aureus Smith. The highlighted enzymes have an end to end sequence identity between S. aureus Smith, JE2 and Newman strains.
